Pathway: D-erythroascorbate biosynthesis
Organism: Candida glabrata (strain ATCC 2001 / BCRC 20586 / JCM 3761 / NBRC 0622 / NRRL Y-65 / CBS 138) (Yeast) (Nakaseomyces glabratus)

Class: Cofactor biosynthesis

Sub-pathway: dehydro-D-arabinono-1,4-lactone from D-arabinose
Step 2 of 2: D-arabinono-1,4-lactone oxidase, gene ALO1 (CAGL0H04125g), UniProt Q6FS20, EC 1.1.3.37
  D-arabinono-1,4-lactone + O2 = dehydro-D-arabinono-1,4-lactone + H2O2 + H(+) [RHEA:23756]
  Cofactors: FAD
  Location: Mitochondrion membrane
